mir-133
Signalling relations curated in SPIKE. Organism: Homo sapiens.

Family with members: MIR133A1, MIR133A2, MIR133B
Downstream: mir-133 inhibits (-) CCND2 [Liu 2008, PMID 19015276]
Downstream: mir-133 inhibits (-) SRF [Liu 2008, PMID 19015276]
Downstream: mir-133 inhibits (-) HCN2 [Luo 2008, PMID 18458081]